Npffr2 (MGI:MGI:1860130)
GO-CAM causal activity model. Organism: Mus musculus.

Annotated activities:
- Npffr2 acts causally upstream of or within G protein-coupled receptor signaling pathway [sequence similarity: PMID 10837915]
Other statements:
- Npffr2 (located in plasma membrane) [sequence similarity: PMID 10837915]